Candidate Homo sapiens genes, from OCR of the figure and alias matching: WDTC1

Caption: A schematic illustration of a hypothesis first presented elsewhere (Schurr, ), postulating lactate, not pyruvate, to be the end-product of aerobic glycolysis. This hypothesis is founded on thermodynamic and other considerations, including data from many studies spanning almost eight decades of research by scientists in laboratories all around the world. The illustration shows the glycolytic apparatus as an aggregate of the glycolytic enzymes, all in close proximity to each other, as required by such a pathway for a maximized efficient output, with the entry of glucose into this pathway on the upper left side and an exit of lactate from the pathway on the right side through the action of cytosolic lactate dehydrogenase (cLDH). Lactate is shuttled via an intracellular shuttle to the mitochondrial membrane, where it is converted back into pyruvate via mitochondrial lactate dehydrogenase (mLDH) and into the tricarboxylic acid (TCA) cycle.
Paper: Aerobic Production and Utilization of Lactate Satisfy Increased Energy Demands Upon Neuronal Activation in Hippocampal Slices and Provide Neuroprotection Against Oxidative Stress. Avital Schurr, et al. Front Pharmacol. 2011;2:96. PMC3257848, Figure 4
Pathway figure: A schematic illustration of a hypothesis first presented elsewhere (Schurr, ), postulating lactate, not pyruvate, to be the end-product of aerobic glycolysis
